O-antigen biosynthesis locus of Yersinia rohdei (PUL0130)
=========================================================

Experimentally studied polysaccharide utilization locus (dbCAN-PUL).
Substrate: O-antigen
Direction: biosynthesis
Organism: Yersinia rohdei
Genome: MWTN01000002.1, 83188-99693
Loci: manC-manB-wzm-wzt-wejH-wejI-gmd-rmd-wejJ-wejK-wejL-wejM
Evidence: NMR, mass spectrometry
PMID: 30385338
CAZyme families: GT4,GT4
Paper: Structure and gene cluster of the O-polysaccharide of Yersinia rohdei H274-36/78. 30385338, Int J Biol Macromol. 2019 Feb 1;122:555-561. doi: 10.1016/j.ijbiomac.2018.10.189. Epub 2018 Oct 29.

A branched O-polysaccharide was obtained by mild acid degradation of the lipopolysaccharide of Yersinia rohdei H274-36/78 and found to contain d-rhamnose, d-mannose, and 3,6-dideoxy-4-C-[(S)-1-hydroxyethyl]-d-xylo-hexose called yersiniose A (Yer). Partial acid hydrolysis of the O-polysaccharide eliminated Yer residues to give a modified linear polysaccharide. Studies by sugar analysis and (1)H and (13)C NMR spectroscopy, including computational NMR analysis, enabled structure elucidation of a hexasaccharide repeating unit of the O-polysaccharide having two Yer residues attached as monosaccharide side chains. The O-antigen gene cluster of Y. rohdei H274-36/78 located between JUMPStart and galF genes contained putative genes for synthesis of precursors of two O-antigen constituents, GDP-d-Man and GDP-d-Rha, whereas genes responsible for synthesis of CDP-Yer were within the chromosome outside the O-antigen gene cluster. Glycosyltransferase genes and ABC 2 transporter genes were present in the O-antigen gene cluster, and hence the structure established is consistent with the polysaccharide synthesis gene content of the genome.

Genes in order:

B4900_01890, 14-1429 (+): signal transduction protein, AraC_binding
B4900_01900, 2830-3615 (+): transporter, TC 3.A.1.103.6
B4900_01905, 3615-4841 (+): transporter, TC 3.A.1.103.6
B4900_01910, 4900-6048 (+)
B4900_01915, 6125-6676 (+)
B4900_01920, 6801-7217 (+): CAZyme, GT4
B4900_01930, 8652-9689 (+)
B4900_01935, 9689-10585 (+)
B4900_01945, 11724-12839 (+): CAZyme, GT4
B4900_01950, 13092-13973 (+)
B4900_01960, 15167-16506 (+)